MNXR160172: reaction in the MetaNetX namespace

Reaction: (3R)-3-hydroxyhexanoyl-[acp] + NADP(+) = 3-oxo-hexanoyl-[acp] + NADPH
Not balanced or not checked.

The same reaction in each source database:
- BiGG OHO1: Nicotinamide adenine dinucleotide phosphate + (3R)-3-hydroxyhexanoyl-[acp] = H+ + Nicotinamide adenine dinucleotide phosphate - reduced + 3-oxo-hexanoyl-[acp]
